RHEA:61600: [DsbD protein]-disulfide + [protein]-dithiol = [DsbB protein]-dithiol + [protein]-disulfide

Left side:
- [DsbD protein]-disulfide: GENERIC:15889; reactive part L-cystine residue (CHEBI:50058)
- [protein]-dithiol: GENERIC:10594; reactive part L-cysteine residue (CHEBI:29950, position C1); reactive part L-cysteine residue (CHEBI:29950, position C2)
Right side:
- [DsbB protein]-dithiol: GENERIC:15886; reactive part L-cysteine residue (CHEBI:29950, position C1); reactive part L-cysteine residue (CHEBI:29950, position C2)
- [protein]-disulfide: GENERIC:10593; reactive part L-cystine residue (CHEBI:50058)
Reaction SMILES (left to right): *N[C@@H](CSSC[C@H](N*)C(*)=O)C(*)=O.*N[C@@H](CS)C(*)=O.*N[C@@H](CS)C(*)=O>>*N[C@@H](CS)C(*)=O.*N[C@@H](CS)C(*)=O.*N[C@@H](CSSC[C@H](N*)C(*)=O)C(*)=O
Status: approved, chemically balanced.
Cross-references: MetaCyc RXN-20057
Comment: RHEA:61600 part of RHEA:20732

Literature: PMID:18571669, PMID:12925743, PMID:7628442, PMID:11114333, PMID:12033924, PMID:10760137
